Events in order:
1. Key event: Decreased, Chicken Ovalbumin Upstream Promoter Transcription Factor II (COUP-TFII) [cellular level]
2. Key event: Decreased, steroidogenic protein expression [cellular level]
3. Key event: Decrease, circulating testosterone levels [tissue level]
4. Key event: Epididymal agenesis [organ level]
5. Adverse outcome: Impaired, Spermatogenesis [organ level]

Causal links:
- Decreased, Chicken Ovalbumin Upstream Promoter Transcription Factor II (COUP-TFII) -> Decreased, steroidogenic protein expression (adjacent, evidence high)
- Decreased, steroidogenic protein expression -> Decrease, circulating testosterone levels (adjacent, evidence high)
- Decrease, circulating testosterone levels -> Epididymal agenesis (adjacent, evidence high)
- Epididymal agenesis -> Impaired, Spermatogenesis (adjacent, evidence high)

Taxa (evidence): mammals (moderate)
Life stages: During development and at adulthood (high)
Sex: Male (high)

Name: Decreased, Chicken Ovalbumin Upstream Promoter Transcription Factor II (COUP-TFII) leads to Impaired, Spermatogenesis
Adverse outcome pathway 526, AOP-Wiki. Short name: Decreased COUP-TFII in Leydig cells leads to Impaired, Spermatogenesis

Abstract:
Impaired spermatogenesis is an adverse outcome often observed among a group of male reproductive abnormalities caused by organ malformation (epididymis, vas deferens, seminal vesicles, prostate, external genitalia) during development (Drake et al. 2009; Palermo et al. 2021). These reproductive abnormalities have been observed in studies of laboratory mice and rats exposed to phthalates during in utero development, in attempts to understand the gene expression/inhibition, hormone levels, and other factors leading to the observed adverse outcomes. Studies in laboratory mammals have allowed researchers to target the role of individual genes by knockout gene studies, and target critical developmental windows by timed exposure to toxicants, to explore the mechanisms leading to reproductive defects similar to human birth defects observed in clinical studies (Review in Foster 2006). Although a molecular initiating event isn’t well established, decreased Chicken Ovalbumin Upstream Promoter Transcription Factor II (COUP-TFII)) gene expression has been linked to decreased expression of genes coding for enzymes involved in steroidogenesis and decreased testosterone levels in mammals (Qin et al. 2008; van den Driesche et al. 2012; Mendoza-Villarroel et al. 2014). One adverse outcome of decreased testosterone, and the focus of this adverse outcome pathway, is epididymal agenesis, and resulting impaired spermatogenesis (Mahood et al. 2007; Qin et al. 2008; Kim et al. 2010). Impaired spermatogenesis results in decreased sperm counts, as well as decreases in the number of sperm capable of fertilization (Barlow and Foster 2003).

Background:
This Adverse Outcome Pathway (AOP) was developed as part of an Environmental Protection Agency effort to represent putative AOPs from peer-reviewed literature which were heretofore unrepresented in the AOP-Wiki. The originating work for this AOP was: Palermo, C.M., Foreman, J.E., Wikoff, D.S., and Lea, I. 2021. Development of a putative adverse outcome pathway network for male rat reproductive tract abnormalities with specific considerations for the androgen sensitive window of development. Current Research in Toxicology 2: 254–271. This publication, and the work cited within, were used create and support this AOP and its respective KE and KER pages.
Phthalates are of increasing human health concern because of increased use and accumulating evidence of disruption of reproductive development in vertebrates. First detected in laboratory mammals, exposure to phthalates and other toxicants in utero when male sexual differentiation is occurring have resulted in increased malformation of reproductive organs, failure of male characteristics to develop, and failure of proper positioning of organs (ex. hypospadias and cryptorchidism). Clinical studies in humans have used laboratory mammal data to help understand and treat conditions exhibited by individual people. This AOP focuses on the pathway leading to impaired to spermatogenesis, via abnormal formation of the epididymis, decreased testosterone levels, and initiated by decreased Chicken Ovalbumin Upstream Promoter Transcription Factor II (COUP-TFII) gene expression and subsequent disrupted signaling for steroidogenesis.
The focus of the originating work was to use an AOP framework to integrate lines of evidence from multiple disciplines based on evolving guidance developed by the Organization for Economic Cooperation and Development (OECD). Palermo et al. (2021) provided network analysis based on two literature searches: 1. rodent male reproductive development abnormalities using key terms; 2. effects of low molecular weight phthalates (LMWPs) during the rodent male programming window (MPW) of development. Relevant key events and key event relationships were narrowed by focusing on empirical studies related to ‘rat phthalate syndrome’ which resulted in 3 recommended Adverse Outcome Pathways: 1. INSL expression to cryptorchidism (see AOP 528 for related content); 2. COUP-TFII expression to hypospadias (see AOP 527 for related content); 3. COUP-TFII expression to altered sperm maturation (see this AOP 526 for related content).

Development strategy:
The originating authors conducted a literature search to develop a database of publications categorized by discipline or field of study: toxicology, epidemiology, exposure, and gene-environment interaction. The literature search relied on standard search engines such as Web of Science and Google Scholar, and the search strategy focused on toxicants known to lead to male reproductive abnormalities in organisms. The originating authors reviewed references from individual citations to identify additional studies not captured through the literature search itself. They then included all relevant publications through 2023.
The scope of the aforementioned EPA project was limited to re-representing the AOP(s) as presented in the originating publication. The literature used to support this AOP and its constituent pages began with the originating publication and followed to the primary, secondary, and tertiary works cited therein. KE and KER page creation and re-use was determined using Handbook principles where page re-use was preferred.
The authors of AOP 526 also referred to existing AOP-wiki content on disruption of steroidogenesis pathways, especially work by Gary Klinefelter (ex. AOP 70, 71). We found existing Adverse Outcome Pathway content documented different series of key events then the pathways provided by Palermo et al. (2021), and therefore initiated AOP 526 and updated existing AOP-wiki key events when available.

Regulatory relevance (Impaired, Spermatogenesis):
Impairment of spermatogenesis is an adverse outcome monitored in Endocrine Disruptor Screening Program (EDSP) protocol (US EPA 1998; OECD 2001), assessed by sperm motility, morphology, and abnormalities.

Overall assessment:
1. Support for Biological Plausibility of Key Event Relationships: Is there a mechanistic relationship between KEup and KEdown consistent with established biological knowledge?
Key Event Relationship (KER) | Level of Support Strong = Extensive understanding of the KER based on extensive previous documentation and broad acceptance.
Relationship 3167: Decreased COUP-TFII in Leydig cells leads to Decreased, steroidogenic protein expression | Strong support. The relationship between decrease in COUP-TFII expression and decreased steroidogenic enzymes (ex. CYP11, CYP17, P450scc, SR-B1, StAR) is broadly accepted and consistently supported across lab mice, lab rats, and clinical human studies.
Relationship 3168: Decreased, steroidogenic protein expression leads to Decrease, testosterone levels | Strong support. The relationship between decreased steroidogenic enzymes and decreased testosterone is broadly accepted and consistently supported across lab mice, lab rats, and clinical human studies.
Relationship 3169: Decrease, testosterone levels leads to Epididymal Agenesis | Strong support. Decreased testosterone levels have consistently been linked to epididymal agenesis and consistently supported across lab mice, lab rats, and clinical human studies.
Relationship 3170: Epididymal Agenesis leads to Impaired, Spermatogenesis | Strong support. Epididymal agenesis and improper formation of the epididymis has been shown to results in impaired spermatogenesis (decreased sperm counts and function) across lab mice, lab rats, and clinical human studies.
Overall | Strong support. Extensive understanding of the relationships between events from empirical studies from a variety of taxa, including frequent testing in lab mammals.

Domain of applicability:
Life Stage: Problems first can be observed during development, with adverse outcome manifesting in mature individuals.
Sex: Applies to males.
Taxonomic: Appears to be present broadly in mammals, with most representative studies in mammals (humans, lab mice, lab rats).

Essentiality of the key events:
2. Essentiality of Key Events: Are downstream KEs and/or the AO prevented if an upstream KE is blocked?
Key Event (KE) | Level of Support Strong = Direct evidence from specifically designed experimental studies illustrating essentiality and direct relationship between key events. Moderate = Indirect evidence from experimental studies inferring essentiality of relationship between key events due to difficulty in directly measuring at least one of key events.
KE 656: Decreased COUP-TFII in Leydig cells | Moderate support. Decrease in COUP-TFII expression has been linked to decreased steroidogenic enzymes (ex. CYP11, CYP17, P450scc, SR-B1, StAR). Evidence is available from toxicant, gene-knockout, and protein studies. Best evidence for essentiality of COUP-TFII expression is in gene-knockout studies in which wild-type individuals retain normal steroidogenic enzyme levels, while individuals with diminished COUP-TFII expression have decreased steroidogenic enzyme levels.
KE 647 Decreased, steroidogenic protein expression | Strong support. Decreased expression of steroidogenic enzymes (ex. CYP11, CYP17, P450scc, SR-B1, StAR is linked to decreased testosterone levels. Evidence is available from toxicant, gene-knockout, and protein studies. Best evidence for essentiality of steroidogenic enzymes is in toxicant studies caused decreased steroidogenic protein expression and testosterone levels, and after cessation of toxicant exposure steroid protein expression and testosterone levels return to normal.
KE 1690 Decrease, testosterone levels | Moderate support. Decreases in testosterone is linked with epididymal agenesis and abnormal development of epididymides. Evidence is available from toxicant and histology studies. Best evidence for the essentiality of testosterone levels is when supplemental testosterone treatment restores normal epididymis formation.
KE 2212 Epididymal Agenesis | Strong support. Malformed epididymides and epididymal agenesis is linked to impaired spermatogenesis. Evidence is available from toxicant and histology studies. As the epididymis is a primary location for sperm development, abnormal sperm lacking proper function, sperm counts, and assessment of reproductive function show the essentiality of proper epididymis formation.
AO 1758 Impaired, Spermatogenesis | This is the final event of the AOP.
Overall | Moderate to strong support. Direct evidence from empirical studies from laboratory mammals for most key events, with more inferential evidence for gene expression and protein studies.

Weight of evidence:
3. Empirical Support for Key Event Relationship: Does empirical evidence support that a change in KEup leads to an appropriate change in KEdown?
Key Event Relationship (KER) | Level of Support Strong = Experimental evidence from exposure to toxicant shows consistent change in both events across taxa and study conditions.
Relationship 3167: Decreased COUP-TFII in Leydig cells leads to Decreased, steroidogenic protein expression | Strong support. Decreases in COUP-TFII expression lead to decreased steroidogenic enzymes (ex. CYP11, CYP17, P450scc, SR-B1, StAR, primarily from studies examining COUP-TFII knock-out genes, as well as changes in gene expression/protein levels after exposure to chemical stressors.
Relationship 3168: Decreased, steroidogenic protein expression leads to Decrease, testosterone levels | Strong support. Decreases in steroidogenesis enzymes lead to decreases in testosterone levels, primarily from studies measuring gene expression and correlation to protein and hormone levels.
Relationship 3169: Decrease, testosterone levels leads to Epididymal Agenesis | Strong support. Decreases in testosterone have resulted in malformation and agenesis of epididymides through measurement of hormone levels, and resulting issues in reproductive tissue formation.
Relationship 3170: Epididymal Agenesis leads to Impaired, Spermatogenesis | Strong support. Malformation of epididymides directly impacts ability of the organ to develop normal numbers of functional sperm.
Overall | Strong support. Evidence from empirical studies shows consistent change in both events from a variety of taxa, including frequent testing in lab mammals.

Known modulating factors:
Modulating Factor (MF) | Influence or Outcome | KER(s) involved
| |

References:
Barlow, N.J. and Foster, P.M.D. 2003. Pathogenesis of Male Reproductive Tract Lesions from Gestation Through Adulthood Following in Utero Exposure to Di(n-butyl) Phthalate. Toxicologic Pathology 31:397–410.
Drake, A.J., van den Driesche, S., Scott, H.M., Hutchinson, G.R., Seckl, J.R. and Sharpe, R.M. 2009. Glucocorticoids Amplify Dibutyl Phthalate-Induced Disruption of Testosterone Production and Male Reproductive Development. Endocrinology 150(11): 5055–5064.
Foster, P.M.D. 2006. Disruption of reproductive development in male rat offspring following in utero exposure to phthalate esters. International Journal of Andrology 29: 140–147.
Kim, T.S., Jung, K.K., Kim, S.S., Kang, I.H., Baek, J.H., Nam, H.-S., Hong, S.-K., Lee, B.M., Hong, J.T., Oh, K.W., Kim, H.S., Han, S.Y., and Kang, T.S. 2010. Effects of in Utero Exposure to DI(n-Butyl) Phthalate on Development of Male Reproductive Tracts in Sprague-Dawley Rats. Journal of Toxicology and Environmental Health, Part A 73(21-22): 1544-1559.
Mahood, I.K., Scott, H.M., Brown, R., Hallmark, N., Walker, M., and Sharpe, R.M. 2007. In Utero Exposure to Di(n-butyl) Phthalate and Testicular Dysgenesis: Comparison of Fetal and Adult End Points and Their Dose Sensitivity. Environmental Health Perspectives 115 (supplement 1): 55-61.
Mendoza-Villarroel, R.E., Robert, N.M., Martin, L.J., Brousseau, C., and Tremblay, J.J. 2014. The Nuclear Receptor NR2F2 Activates Star Expression and Steroidogenesis in Mouse MA-10 and MLTC-1 Leydig Cells. Biology of Reproduction 91(1) Article 26: 1-12.
Palermo, C.M., Foreman, J.E., Wikoff, D.S., and Lea, I. 2021. Development of a putative adverse outcome pathway network for male rat reproductive tract abnormalities with specific considerations for the androgen sensitive window of development. Current Research in Toxicology 2: 254–271.
Qin, J., Tsai, M.-J., and Tsai S.Y. 2008. Essential Roles of COUP-TFII in Leydig Cell Differentiation and Male Fertility. Public Library of Science One 3(9): e3285.
van den Driesche, S., Walker, M., McKinnel, C., Scott, HM., Eddie, S.L., Mitchell, R.T., Seckl, J.R., Drake, A.J., Smith, L.B., Anderson, R.A., and Sharpe, R.M. 2012. Proposed Role for COUP-TFII in Regulating Fetal Leydig Cell Steroidogenesis, Perturbation of Which Leads to Masculinization Disorders in Rodents. Public Library of Science One 7(5): e37064.